Purine metabolism
Organism: Homo sapiens. WikiPathways WP4792.
Classified as: purine metabolic pathway

Overview of purine metabolism.  Metabolic markers are highlighted in red, with graphical arrows indicating if a marker is present in higher or lower concentrations compared to normal (healthy) levels.

This pathway was inspired by Chapter 13, edition 5 of the book of Blau (in press). The full version including disorders, based on ed. 4, can be found here.

Proteins on this pathway have targeted assays available via the CPTAC Assay Portal.

Steps of the pathway (the order is not curated; it follows the arrows of the diagram):
1. Ribose-5-P => PRPP (catalysed by PRPS1, PRPPs)
2. PRPP => SAICARP (dashed line)
3. SAICARP => SAICA-riboside
4. SAICARP => AICARP + Hypoxanthine + 2'-deoxyinosine + Xanthine (catalysed by ADSL; Rhea 23921)
5. AICARP => AICA-riboside
6. AICARP => FAICARP (catalysed by ATIC; Rhea 22193)
7. FAICARP => IMP (catalysed by ATIC; Rhea 18447)
8. IMP => S-AMP (catalysed by ADSS (ADSS2); Rhea 15754)
9. IMP => XMP (catalysed by IMPDH1; Rhea 11709)
10. IMP => Inosine (Rhea 27719)
11. S-AMP => Succinyladenosine
12. S-AMP => AMP (catalysed by ADSL; Rhea 16854)
13. AMP => ADP (Rhea 11462)
14. AMP => IMP (catalysed by AMPD1; Rhea 14778)
15. AMP => Adenosine (Rhea 29376)
16. ADP => ATP (Rhea 30657)
17. ADP => dADP (catalysed by RR; Rhea 28036)
18. dADP => dATP (Rhea 27675)
19. dADP => dAMP (Rhea 23102)
20. dAMP => 2'-Deoxyadenosine (Rhea 29372)
21. 2'-Deoxyadenosine -> 2'-Deoxyadenosine
22. 2'-Deoxyadenosine => Adenine (catalysed by PNP; Rhea 27743)
23. 2'-Deoxyadenosine => 2'-deoxyinosine (catalysed by ADA; Rhea 28191)
24. Adenine => AMP (catalysed by APRT; Rhea 16611)
25. Adenine => 2,8-Dihydroxyadenine (catalysed by XO (XDH); dashed line)
26. 2'-deoxyinosine => Hypoxanthine (catalysed by PNP; Rhea 27751)
27. Hypoxanthine => IMP (catalysed by HPRT1; Rhea 17975)
28. Hypoxanthine => Xanthine (catalysed by XO (XDH); Rhea 24671)
29. Xanthine => Urate (catalysed by XO (XDH); Rhea 16670)
30. Urate -> Urate
31. Adenosine -> Adenosine
32. Adenosine => Inosine (catalysed by ADA; dashed line; Rhea 24409)
33. Adenosine => Adenine (catalysed by PNP; Rhea 18670)
34. Inosine -> Inosine
35. Inosine => Hypoxanthine (catalysed by PNP; Rhea 16658)
36. XMP => GMP (Rhea 18302)
37. XMP => Xanthosine (Rhea 28531)
38. GMP => GDP (Rhea 20781)
39. GMP => Guanosine (Rhea 27715)
40. GDP => GTP (Rhea 29865)
41. GDP => dGDP (catalysed by RR; Rhea 28032)
42. dGDP => dGTP (Rhea 27691)
43. dGDP => dGMP (Rhea 12699)
44. dGMP => 2-Deoxyguanosine (Rhea 19203)
45. 2-Deoxyguanosine => dGMP (catalysed by DGUOK; Rhea 19202)
46. 2-Deoxyguanosine => Guanine (catalysed by PNP; Rhea 27739)
47. Guanine => GMP (catalysed by HPRT1; Rhea 25426)
48. Guanine => Xanthine (Rhea 14666)
49. Guanosine -> Guanosine
50. Guanosine => Guanine (catalysed by PNP; Rhea 13234)
51. Xanthosine => Xanthine (catalysed by PNP; Rhea 27639)
52. ITP => IMP (catalysed by ITPA; Rhea 29400)

Gene products (13): APRT, ATIC, ADA, ADSL, PRPS1, ADSS2, IMPDH1, HPRT1, DGUOK, AMPD1, PNP, ITPA, XDH

Small molecules: PRPP, ATP, XMP, SAICARP, AICA-riboside, AMP, Xanthosine, 2'-Deoxyadenosine, Inosine, GDP, Ribose-5-P, SAICA-riboside, dGDP, Succinyladenosine, dATP, AICARP, 2,8-Dihydroxyadenine, dADP, Adenosine, dAMP, ITP, Hypoxanthine, Guanosine, S-AMP, Xanthine, ADP, GTP, dGTP, Urate, Adenine, Guanine, dGMP, FAICARP, 2-Deoxyguanosine, GMP, 2'-deoxyinosine, IMP

Linked pathways: More detail: Purine metabolism and related disorders
Diagram labels: 8 steps involved
Notes on components:
- ADA: aka Adenosine deaminase
- ITP: is a nucleoside triphosphate(4−)
- ADSS (ADSS2): Adenylosuccinate synthetase isozyme 2
- S-AMP: succinyladenosine monophosphate
- RR: ribonucleotide reductase
References:
- Su, H et al. (2014) Chapter 5 Combined Immune Deficiencies https://doi.org/10.1016/B978-0-12-405546-9.00005-4. DOI 10.1016/B978-0-12-405546-9.00005-4
- Blau, N. et al. (2014) Physician's Guide to the Diagnosis, Treatment, and Follow-Up of Inherited Metabolic Diseases, Chapter 11 and 41 ISBN 978-3-642-40337-8. ISBN 9783642403378